Phosphonate (cpd04099) in ModelSEED biochemistry

formula H2O3P, charge -1, mass 81.0; SMILES O=[PH]([O-])O; InChIKey ABLZXFCXXLZCGV-UHFFFAOYSA-M

Synonyms: PHO3(2-); Phosphite; Phosphonic acid; Phosphorous acid; [PHO3](2-); dihydrogenphosphite; hydridotrioxidophosphate(2-); hydridotrioxophosphate(2-)

KEGG C06701; MetaCyc CPD-12756, PHOSPHONATE; ChEBI 16215; BiGG ppt

Formed in:
- Phosphonate [inside] <=> Phosphonate [outside] (rxn09185)
- H2O [inside] + ATP [inside] + Phosphonate [outside] => ADP [inside] + Phosphate [inside] + H+ [inside] + Phosphonate [inside] (rxn13892, EC 3.6.3.28, 7.3.2.2)
Consumed in:
- H2O + NAD + Phosphonate => NADH + Phosphate + 2 H+ (rxn04004, EC 1.20.1.1)
- H2O + Phosphonate => Phosphate + H+ + H2 (rxn09184)
- CO2 + Phosphonate => 2 H+ + Foscarnet (rxn45174)
- CO2 + Succinate + Phosphonate => 2-Oxoglutarate + H2O2 + Phosphinate (rxn50613)